Metformin
Homo, Comparative Toxicogenomics Database, MeSH D008687

Interactions in context:
- SLC22A1 protein results in increased transport of Metformin (PMID 17600084)
- SLC22A2 protein results in increased transport of Metformin (PMID 17600084)
- SLC29A4 protein results in increased transport of Metformin (PMID 17600084)
